flavonol acylglucoside biosynthesis III - quercetin derivatives (MetaCyc pathway; reactions matched in BKMS-react)

1. UDPglucose + quercetin = UDP + quercetin 3-O-glucoside
   enzyme: anthocyanidin 3-O-glucosyltransferase (EC 2.4.1.115); cinnamate beta-D-glucosyltransferase (EC 2.4.1.177) [Arabidopsis thaliana UGT84A1, UGT84A3, UGT84A4]; flavanone 7-O-beta-glucosyltransferase (EC 2.4.1.185) [Homo sapiens UGT3A2; Mus musculus Ugt3a2]; phenol beta-glucosyltransferase (EC 2.4.1.35); phlorizin synthase (EC 2.4.1.357); NDP-glycosyltransferase (EC 2.4.1.384) [Bacillus subtilis subsp. subtilis str. 168 yjiC]; flavonol 3-O-glucosyltransferase (EC 2.4.1.91) [Arabidopsis thaliana UGT71B1, UGT71C1, UGT71C4, UGT71D1, UGT73B3, UGT73B4, UGT73B5, UGT78D2, UGT76E12, UGT89B1]
   note: flavonol 3-O-glucosyltransferase; natural substrates
   ids: KEGG R02158; MetaCyc RXN1F-462; SABIO-RK 13061; BRENDA BS323087,BS445961
2. quercetin-3-O-beta-D-glucoside + (E)-4-coumaroyl-CoA + H+ = quercetin 3-O-(4-O-4-coumaroyl)-glucoside + coenzyme A
   enzyme:  (EC 2.3.1)
   note: natural substrates
   ids: MetaCyc RXN-13983
3. quercetin-3-O-beta-D-glucoside + (E)-4-coumaroyl-CoA + H+ = quercetin 3-O-(3'-O-4-coumaroyl)-glucoside + coenzyme A
   enzyme:  (EC 2.3.1)
   note: natural substrates
   ids: MetaCyc RXN-13984
4. quercetin-3-O-beta-D-glucoside + (E)-4-coumaroyl-CoA + H+ = quercetin 3-O-(6-O-4-coumaroyl)-glucoside + coenzyme A
   enzyme:  (EC 2.3.1)
   note: natural substrates
   ids: MetaCyc RXN-13985
5. quercetin-3-O-beta-D-glucoside + feruloyl-CoA + H+ = quercetin 3-O-(6-O-feruloyl)-glucoside + coenzyme A
   enzyme:  (EC 2.3.1)
   note: natural substrates
   ids: MetaCyc RXN-13986
6. quercetin 3-O-(6-O-4-coumaroyl)-glucoside + (E)-4-coumaroyl-CoA = quercetin 3-O-(3,6-O-di-4-coumaroyl)-glucoside + coenzyme A
   enzyme:  (EC 2.3.1)
   note: natural substrates
   ids: MetaCyc RXN-13987
7. quercetin 3-O-(6-O-feruloyl)-glucoside + (E)-4-coumaroyl-CoA = quercetin 3-O-(3-O-4-coumaroyl, 6-O-feruloyl)-glucoside + coenzyme A
   enzyme:  (EC 2.3.1)
   note: natural substrates
   ids: MetaCyc RXN-13988
Gene names in square brackets are Swiss-Prot proteins with that EC number.